Causal activity model. Organism: Mus musculus.

1. heme transmembrane transporter activity, enabled by Slc48a1 [mutant phenotype: PMID 23395172]
   occurs in: phagolysosome membrane [PMID 23395172]
   part of: heme export (part of phagocytosis (primary input enucleate erythrocyte); starts from phagolysosome; ends in cytosol) [PMID 23395172]
Other statements:
- Lamp1 (located in phagolysosome membrane (part of macrophage)) [direct assay: PMID 23395172]
- Slc48a1 (located in cytoplasm (part of hepatocyte; part of spleen)) [direct assay: PMID 23395172]
- Slc48a1 (located in cytoplasm (part of macrophage; part of liver)) [direct assay: PMID 23395172]
- Slc48a1 (located in cytoplasm (part of macrophage; part of spleen)) [direct assay: PMID 23395172]
- Slc48a1 (located in endolysosome (part of macrophage)) [direct assay: PMID 23395172]

Gene products: Lamp1, Slc48a1

Model: Slc48a1 (alias Hrg)1 is essential for heme transport from the phagolysosome of macrophages during erythrophagocytosis (mouse)